Pyruvate Metabolism in Escherichia coli UMNK88
Subsystem of iUMNK88_1353, a genome-scale metabolic model of Escherichia coli UMNK88. It holds 11 reactions and 35 genes.

reaction | equation | compartment | EC | gene rule | PMID
Acetate kinase | Acetate + ATP <=> Acetyl phosphate + ADP | cytosol | 2.7.2.15, 2.7.2.1 | ackA or ackA or purT | -
Phosphotransacetylase | Acetyl-CoA + Phosphate <=> Acetyl phosphate + CoA | cytosol | 2.3.1.8 | pta or pta | -
Acetyl-CoA synthetase | Acetate + ATP + CoA => Acetyl-CoA + AMP + Diphosphate | cytosol | 6.2.1.1 | acsA | -
Acetaldehyde dehydrogenase (acetylating) | Acetaldehyde + CoA + NAD+ <=> Acetyl-CoA + H+ + NADH | cytosol | 1.2.1.10 | UMNK88_401 or UMNK88_1560 | -
Pyruvate synthase | CoA + 2 Flavodoxin semi oxidized + Pyruvate <=> Acetyl-CoA + CO2 + 2 Flavodoxin reduced + H+ | cytosol | - | (fldA and nifJ) or (UMNK88_3588 and nifJ) | -
Alcohol dehydrogenase (ethanol) | Ethanol + NAD+ <=> Acetaldehyde + H+ + NADH | cytosol | 1.1.1.71, 1.1.1.1 | UMNK88_1883 or UMNK88_1560 or UMNK88_407 | -
D-lactate dehydrogenase | D-Lactate + NAD+ <=> H+ + NADH + Pyruvate | cytosol | 1.1.1.28 | UMNK88_2677 or UMNK88_1787 | -
Pyruvate formate lyase | CoA + Pyruvate => Acetyl-CoA + Formate | cytosol | 2.3.1.54 | (pflA and pflB) or (pflA and pflB) or (UMNK88_4789 and UMNK88_4790) or ((pflA and pflB) and UMNK88_3232) | -
Formate-hydrogen lyase | Formate + H+ => CO2 + Hydrogen | cytosol | - | (fdhA and (UMNK88_3076 and UMNK88_3078 and UMNK88_3079 and UMNK88_3080 and UMNK88_3081 and UMNK88_3082 and UMNK88_3083 and UMNK88_3084 and UMNK88_3085 and UMNK88_3086)) or (fdhA and (UMNK88_3392 and UMNK88_3393 and UMNK88_3083 and UMNK88_3395 and UMNK88_3396 and UMNK88_3397)) | - Closed in the default model.
Pyruvate flavodoxin oxidoreductase | CoA + Flavodoxin (oxidized) - obsolete + H+ + Pyruvate => Acetyl-CoA + CO2 + Flavodoxin (reduced) - obsolete | cytosol | 1.2.7.-, 1.2.7.1 | (fldA and nifJ) or (UMNK88_3588 and nifJ) | -
Oxaloacetate decarboxylase | H+ + Oxaloacetate => CO2 + Pyruvate | cytosol | 4.1.1.3, 1.1.1.38, 1.1.1.40 | eda | -